CNOT6: innate immunity interactions
Curated in InnateDB. Organism: Homo sapiens.

- CNOT6 interacts with ELAVL1 (physical association; CNOT6 rna). anti bait coimmunoprecipitation, epithelial cell, cervical cell line, PMID 19322201